Ubiquinone biosynthesis in Rhizobium etli (strain ATCC 51251 / DSM 11541 / JCM 21823 / NBRC 15573 / CFN 42)

Class: Cofactor biosynthesis

Member: Ubiquinone/menaquinone biosynthesis C-methyltransferase UbiE, gene ubiE (RHE_CH00354), UniProt Q2KDB0, EC 2.1.1.163, 2.1.1.201
  a 2-demethylmenaquinol + S-adenosyl-L-methionine = a menaquinol + S-adenosyl-L-homocysteine + H(+) [RHEA:42640]
  a 2-methoxy-6-(all-trans-polyprenyl)benzene-1,4-diol + S-adenosyl-L-methionine = a 5-methoxy-2-methyl-3-(all-trans-polyprenyl)benzene-1,4-diol + S-adenosyl-L-homocysteine + H(+) [RHEA:28286]
  Evidence for the pathway: by sequence model
Member: Ubiquinone biosynthesis O-methyltransferase, gene ubiG (RHE_CH03759), UniProt Q2K3S8, EC 2.1.1.222, 2.1.1.64
  a 3-demethylubiquinol + S-adenosyl-L-methionine = a ubiquinol + S-adenosyl-L-homocysteine + H(+) [RHEA:44380]
  a 3-(all-trans-polyprenyl)benzene-1,2-diol + S-adenosyl-L-methionine = a 2-methoxy-6-(all-trans-polyprenyl)phenol + S-adenosyl-L-homocysteine + H(+) [RHEA:31411]
  Function: O-methyltransferase that catalyzes the 2 O-methylation steps in the ubiquinone biosynthetic pathway.
  Evidence for the pathway: by sequence model
